# C1c-C5a:*-*:C5a+C6a+O1a-C5a+C6a+O5a
KEGG reaction class RC00238 (atom-type changes at the reaction centre, the different atoms and the matched atoms)

[Substrate-product pairs]
* 3-Dehydro-L-gulonate / (4R,5S)-4,5,6-Trihydroxy-2,3-dioxohexanoate

[Reactions]
* 3-Dehydro-L-gulonate + NAD+ <=> (4R,5S)-4,5,6-Trihydroxy-2,3-dioxohexanoate + NADH + H+ (R02637)
* 3-Dehydro-L-gulonate + NADP+ <=> (4R,5S)-4,5,6-Trihydroxy-2,3-dioxohexanoate + NADPH + H+ (R02639)

[Pathways]
* Pentose and glucuronate interconversions (rn00040)
* Ascorbate and aldarate metabolism (rn00053)
* Metabolic pathways (rn01100)

[Orthologs]
* 3-dehydro-L-gulonate 2-dehydrogenase [EC:1.1.1.130] (K08092)
